Reaction: CMP + ps_BS = cdpdag_BS + L-serine
Not balanced or not checked.

The same reaction in each source database:
- ModelSEED: L-Serine + cdpdag_BS = CMP + H+ + ps_BS

Names: CDP-diacylglycerol--serine O-phosphatidyltransferase; CHO1_1; CHO1_2

Source identifiers: ModelSEED rxn30097, ModelSEED rxn30098
MetaNetX MNXR179140
